Compound: Chlorpheniramine maleate
KEGG compound C07780

Properties
Formula: C16H19ClN2. C4H4O4
Exact mass: 390.1346
Mol weight: 390.86

Comment
Same as: D00665

Cross-references
CAS: 113-92-8
PubChem: 9982
ChEBI: 3645
